# regulator of ribonuclease activity B
KEGG ortholog K09893
Symbol: rraB

[Functional classification]
  KEGG Orthology (KO) > Brite Hierarchies > Protein families: genetic information processing > Messenger RNA biogenesis
  Messenger RNA biogenesis > Prokaryotic type > Bacterial mRNA degradation factors > Other RNA degradation factors > Others

[Genes in model organisms]
  Escherichia coli K-12 MG1655: rraB

[Cross-references]
  COG: COG3076
  GO: 0008428

[References]
  Gao J et al. Differential modulation of E. coli mRNA abundance by inhibitory proteins that alter the composition of the degradosome. Mol Microbiol 61:394-406 (2006) PMID:16771842
